RIPK4
Organism: Homo sapiens
Identifier: P57078
Protein name: Receptor-interacting serine/threonine-protein kinase 4

Regulation collected from pathway and interaction resources:
PRKCD (Protein kinase C delta type) acts on RIPK4 [BioGRID, HINT, HPRD, PhosphoPoint; PMID 10948194, 23371553, 26972000]
PRKCB (Protein kinase C beta type) acts on RIPK4 [HINT, HPRD, PhosphoPoint; PMID 11278382, 23371553]
BIRC2 (Baculoviral IAP repeat-containing protein 2) activates RIPK4 [IntAct, SIGNOR; PMID 21931591]
BIRC3 (Baculoviral IAP repeat-containing protein 3) activates RIPK4 [IntAct, SIGNOR; PMID 21931591]
MAP3K2 (Mitogen-activated protein kinase kinase kinase 2) acts on RIPK4 [Kinexus, RLIMS-P; PMID 12676934]
MAP3K3 (Mitogen-activated protein kinase kinase kinase 3) acts on RIPK4 [Kinexus; PMID 12676934]
XIAP (E3 ubiquitin-protein ligase XIAP) activates RIPK4 [SIGNOR; PMID 21931591]
AR (Androgen receptor) regulates transcription of RIPK4 [HTRIdb; PMID 20610535]
Phosphorylation at Thr184 by MAP3K2 [KEA, RLIMS-P; PMID 12676934]; MAP3K3 [KEA; PMID 12676934]

Intercellular roles and location: intracellular, receptor